Organism: Pseudomonas aeruginosa PAO1
Location: Cytoplasmic
General function: GTP metabolic process
Specific function: dGTPase activity, magnesium ion binding

Protein: conserved hypothetical protein (PA3043)